Organism: Homo sapiens
Source: HGNC, mainclass

Members (4):
HRH1, HRH2, HRH3, HRH4

Category: Histamine receptors